Synechococcus elongatus PCC 7942: enzymatic reactions outside pathways, EC 5.1

Source: SynelCyc

Reactions:
- N-acetyl-D-mannosamine 6-phosphate <=> N-acetyl-D-glucosamine 6-phosphate (EC 5.1.3.9; NANE-RXN)
   enzyme: N-acylglucosamine-6-phosphate 2-epimerase, encoded by nanE (SYNPCC7942_2464)
- an N-acyl-D-glucosamine 6-phosphate <=> an N-acyl-α-D-mannosamine 6-phosphate (EC 5.1.3.9; 5.1.3.9-RXN)
   enzyme: N-acylglucosamine-6-phosphate 2-epimerase, encoded by nanE (SYNPCC7942_2464)
